Reaction: Tryptophanyl-Glycyl-Valine (MNXM744936) [side 1] = Tryptophanyl-Glycyl-Valine (MNXM744936) [side 2]
Mass and charge balanced. Transport between compartments.

The same reaction in each source database:
- BiGG: Tryptophanyl-Glycyl-Valine [model boundary] = Tryptophanyl-Glycyl-Valine [extracellular]

Names: Exchange of TrpGlyVal

Source identifiers: BiGG EX_trpglyval_e
MetaNetX MNXR157175
